MNXR158330: HMR 0375

Reaction: Tetracosahexaenoic acid, n-3 (MNXM12996) [side 1] + H(+) (MNXM1) [side 2] + ADP (MNXM40333) [side 2] + phosphate (MNXM9) [side 2] = Tetracosahexaenoic acid, n-3 (MNXM12996) [side 2] + ATP (MNXM3) [side 2] + H2O (WATER) [side 2]
Mass and charge balanced. Transport between compartments.
Compounds:
- Tetracosahexaenoic acid, n-3 (MNXM12996; biggM:tethex3), C24H35O2, charge -1, SMILES CC/C=C\C/C=C\C/C=C\C/C=C\C/C=C\CC=CCCCCC(=O)[O-]
- H(+) (MNXM1; mnx:PROTON), H, charge 1, SMILES [H+]
- ADP (MNXM40333; chebi:456216), C10H12N5O10P2, charge -3, SMILES NC1=NC=NC2=C1N=CN2[C@@H]1O[C@H](COP(=O)([O-])OP(=O)([O-])[O-])[C@@H](O)[C@H]1O
- phosphate (MNXM9; chebi:43474), HO4P, charge -2, SMILES [H]OP(=O)([O-])[O-]
- ATP (MNXM3; chebi:30616), C10H12N5O13P3, charge -4, SMILES NC1=NC=NC2=C1N=CN2[C@@H]1O[C@H](COP(=O)([O-])OP(=O)([O-])OP(=O)([O-])[O-])[C@@H](O)[C@H]1O
- H2O (WATER; mnx:WATER), H2O, charge 0, SMILES [H]O[H]

The same reaction in each source database:
- BiGG HMR_0375 (HMR 0375): ADP C10H12N5O10P2 [cytosol] + H+ [cytosol] + Phosphate [cytosol] + Tetracosahexaenoic acid, n-3 [extracellular] = ATP C10H12N5O13P3 [cytosol] + H2O H2O [cytosol] + Tetracosahexaenoic acid, n-3 [cytosol]
